Reaction: Glycerate 3-phosphate + ITP <-> Glycerate 1,3-bisphosphate + IDP (SABIO-RK)

Entamoeba histolytica: phosphoglycerate kinase (GTP) (EC 2.7.2.10). Source: Phosphoglycerate kinase (GTP). An enzyme from Entamoeba histolytica selective for guanine nucleotides (PMID 4365563).
  IDP + Glycerate 1,3-bisphosphate => Glycerate 3-phosphate + ITP; pH 7, 30 °C; Km(IDP) 0.0007 M, Vmax/Km(IDP) 966.7 s^-1 g^-1, Vmax 0.0006833 mol s^-1 g^-1
  Glycerate 3-phosphate + ITP => Glycerate 1,3-bisphosphate + IDP; pH 7, 30 °C; concentration(Glycerate 3-phosphate) 0.002 M, Km(ITP) 0.0008 M, Vmax/Km(ITP) 266.7 s^-1 g^-1, Vmax 0.0002167 mol s^-1 g^-1
Homo sapiens: phosphoglycerate kinase (EC 2.7.2.3), PGK1 (P00558). Source: Properties and mechanism of human erythrocyte phosphoglycerate kinase (PMID 1112804).
  ITP + Glycerate 3-phosphate => IDP + Glycerate 1,3-bisphosphate; tissue erythrocyte; cofactor Mg2+; Kd(ITP) 0.00043 ± 0.00019 M, Kd(ITP) 0.00025 ± 6e-05 M, Kd(Glycerate 3-phosphate) 0.00082 ± 0.00021 M, Kd(Glycerate 3-phosphate) 0.00134 ± 0.00063 M
Saccharomyces cerevisiae: phosphoglycerate kinase (EC 2.7.2.3), PGK1 (P00560). Source: Yeast 3-phosphoglycerate kinase. Interaction of enzyme with substrates studied by partial isotopic exchange and difference spectrophotometry (PMID 4583344).
  ITP + Glycerate 3-phosphate => IDP + Glycerate 1,3-bisphosphate; concentration(Enzyme) 2.44e-05 M, concentration(ITP) 5.5e-05 M, Kd(ITP) 1.2e-05 M